cardiolipin biosynthesis I (MetaCyc pathway; reactions matched in BKMS-react)

1. phosphatidylglycerophosphate + H2O = phosphatidylglycerol + phosphate
   enzyme: phosphatidylglycerophosphatase (EC 3.1.3.27) [Homo sapiens PTPMT1; Mus musculus Ptpmt1; Saccharomyces cerevisiae S288C GEP4; Escherichia coli K-12 pgpA, pgpB, pgpC; Arabidopsis thaliana PGPP1, PTPMT1, PTPMT2; Bacillus subtilis subsp. subtilis str. 168 pgpB, pgpP]
   note: natural substrates, generic
   ids: KEGG R02029; MetaCyc PGPPHOSPHA-RXN; BRENDA BR11741,BS446527
2. CDP-diacylglycerol + sn-glycerol 3-phosphate = CMP + 1-(3-sn-phosphatidyl)-sn-glycerol 3-phosphate
   enzyme: CDP-diacylglycerol-glycerol-3-phosphate 1-phosphatidyltransferase (EC 2.7.8.5) [Homo sapiens PGS1; Mus musculus Pgs1; Saccharomyces cerevisiae S288C PGS1; Escherichia coli K-12 pgsA; Arabidopsis thaliana PGPS1, PGPS2; Bacillus subtilis subsp. subtilis str. 168 pgsA]; CDP-diacylglycerol-serine O-phosphatidyltransferase (EC 2.7.8.8) [Saccharomyces cerevisiae S288C CHO1; Escherichia coli K-12 pssA; Bacillus subtilis subsp. subtilis str. 168 pssA]
   note: natural substrates
   ids: KEGG R01801; MetaCyc PHOSPHAGLYPSYN-RXN; SABIO-RK 276; BRENDA BR47986,BS358731
3. a phosphatidylglycerol + a phosphatidylglycerol = a cardiolipin + glycerol
   enzyme:  (EC 2.7.8); cardiolipin synthase (CMP-forming) (EC 2.7.8.41) [Homo sapiens CRLS1; Mus musculus Crls1; Saccharomyces cerevisiae S288C CRD1; Arabidopsis thaliana CLS]; cardiolipin synthase A (EC 2.7.8.B10)
   note: natural substrates, generic
   ids: KEGG R07390; MetaCyc CARDIOLIPSYN-RXN; BRENDA BR51129
Gene names in square brackets are Swiss-Prot proteins with that EC number.